Reaction: H(+) (MNXM1) + NADPH (MNXM738702) + nitrosobenzene (MNXM7592) = N-phenylhydroxylamine (MNXM3319) + NADP(+) (MNXM5)
Mass and charge balanced.

The same reaction in each source database:
- KEGG: Nitrosobenzene + NADPH + H+ <=> Hydroxylaminobenzene + NADP+
- MetaCyc: N-phenylhydroxylamine + NADP+ <= nitrosobenzene + NADPH + H+
- Rhea: N-phenylhydroxylamine + NADP(+) = nitrosobenzene + NADPH + H(+)
- ModelSEED: NADPH + H+ + Nitrosobenzene = NADP + N-Hydroxyarylamine

Names: hydroxylaminobenzene:NADP+ oxidoreductase; R05400; rxn878_m; rxn878_p; nitrobenzene nitroreductase
EC numbers: 1.7.1.-; 1.7.1.16 (nitrobenzene nitroreductase)
Source identifiers: KEGG R05400, MetaCyc RXN-18437, Rhea 52888, ModelSEED rxn03700, ModelSEED rxn32212, ModelSEED rxn32220
MetaNetX MNXR109548
